Organism: Escherichia coli O139:H28 (strain E24377A / ETEC)

Sub-pathway: 5-aminolevulinate from L-glutamyl-tRNA(Glu)
Step 1 of 2: Glutamyl-tRNA reductase, gene hemA (EcE24377A_1358), UniProt A7ZKY4, EC 1.2.1.70
  (S)-4-amino-5-oxopentanoate + tRNA(Glu) + NADP(+) = L-glutamyl-tRNA(Glu) + NADPH + H(+) [RHEA:12344]
  Function: Catalyzes the NADPH-dependent reduction of glutamyl-tRNA(Glu) to glutamate 1-semialdehyde (GSA).
  Evidence for the pathway: by sequence model
Step 2 of 2: Glutamate-1-semialdehyde 2,1-aminomutase, gene hemL (EcE24377A_0159), UniProt A7ZHP6, EC 5.4.3.8
  (S)-4-amino-5-oxopentanoate = 5-aminolevulinate [RHEA:14265]
  Cofactors: pyridoxal 5'-phosphate
  Location: Cytoplasm
  Evidence for the pathway: by sequence model

Sub-pathway: coproporphyrinogen-III from 5-aminolevulinate
Step 4 of 4: Uroporphyrinogen decarboxylase, gene hemE (EcE24377A_4540), UniProt A7ZUL3, EC 4.1.1.37
  uroporphyrinogen III + 4 H(+) = coproporphyrinogen III + 4 CO2 [RHEA:19865]
  Location: Cytoplasm
  Evidence for the pathway: by sequence model

Sub-pathway: protoporphyrinogen-IX from coproporphyrinogen-III (O2 route)
Step 1 of 1: Oxygen-dependent coproporphyrinogen-III oxidase, gene hemF (EcE24377A_2722), UniProt A7ZPN6, EC 1.3.3.3
  coproporphyrinogen III + O2 + 2 H(+) = protoporphyrinogen IX + 2 CO2 + 2 H2O [RHEA:18257]
  Cofactors: Mn(2+)
  Location: Cytoplasm
  Function: Involved in the heme biosynthesis. Catalyzes the aerobic oxidative decarboxylation of propionate groups of rings A and B of coproporphyrinogen-III to yield the vinyl groups in protoporphyrinogen-IX.
  Evidence for the pathway: by sequence model

Pathway: protoporphyrin-IX biosynthesis (porphyrin-containing compound metabolism) in Escherichia coli O139:H28 (strain E24377A / ETEC).
